2-epi-5-epi-valiolone epimerase
EC 5.1.3.33
Class: Isomerases > Racemases and epimerases > Acting on carbohydrates and derivatives
Systematic name: 2-epi-5-epi-valiolone 2-epimerase
Also called: CetB; EVE

Reaction
2-epi-5-epi-valiolone = 5-epi-valiolone

Reactions in KEGG
2-epi-5-epi-Valiolone <=> 5-epi-Valiolone (R11079)

Substrates
2-epi-5-epi-valiolone

Products
5-epi-valiolone

Pathways
Acarbose and validamycin biosynthesis (map00525)
Metabolic pathways (map01100)
Biosynthesis of secondary metabolites (map01110)

Comment
The enzyme, characterized from the bacterium Actinomyces sp. Lu 9419, is involved in the biosynthesis of the antitumor agent cetoniacytone A.

Orthologs
2-epi-5-epi-valiolone epimerase (cetB, valD, K20431)

History
EC 5.1.3.33 created 2015

References
Wu X et al. Biosynthetic gene cluster of cetoniacytone A, an unusual aminocyclitol from the endosymbiotic Bacterium Actinomyces sp. Lu 9419. Chembiochem 10:304-14 (2009) PMID:19101977
